DDT
Poecilia reticulata, Comparative Toxicogenomics Database, MeSH D003634

DDT metabolite results in increased activity of protein:
- ESR1 (PMID 24689804)
